MNXR203260: reaction in the MetaNetX namespace

Reaction: (3R)-hydroxyhexadecanoyl-[ACP] + glycine = holo-[ACP] + N-[(3R)-3-hydroxyhexadecanoyl]-glycine
Not balanced or not checked.
Compounds:
- (3R)-hydroxyhexadecanoyl-[ACP] (MNXM1091260; rheaG:9650)
- glycine (MNXM29; chebi:57305), C2H5NO2, charge 0, SMILES [NH3+]CC(=O)[O-]
- holo-[ACP] (MNXM1091285; rheaG:9685)
- N-[(3R)-3-hydroxyhexadecanoyl]-glycine (MNXM1411820; chebi:231743), C18H34NO4, charge -1, SMILES CCCCCCCCCCCCC[C@@H](O)CC(=O)NCC(=O)[O-]

The same reaction in each source database:
- Rhea 80955: (3R)-hydroxyhexadecanoyl-[ACP] + glycine = N-[(3R)-3-hydroxyhexadecanoyl]-glycine + holo-[ACP] + H(+)
